Nfat5: innate immunity interactions
Curated in InnateDB. Organism: Mus musculus.

- Aqp2 interacts with Nfat5 (transcriptional regulation; Aqp2 dna). chromatin immunoprecipitation assay, kidney cell line, PMID 17166937
- Complex of 3 interactors (physical association). anti tag coimmunoprecipitation, fibroblast, kidney, PMID 12074571
- Complex of 3 interactors (physical association; Ar dna). chromatin immunoprecipitation assay, PMID 20685965
- Complex of 3 interactors (physical association; Ccl2 dna). chromatin immunoprecipitation assay, PMID 20685965
- Complex of 3 interactors (physical association; Cd24a dna). chromatin immunoprecipitation assay, T cell, PMID 21037089
- Complex of 3 interactors (physical association; Cr2 dna). chromatin immunoprecipitation assay, B cell, spleen, PMID 17513763
- Complex of 3 interactors (physical association; Nfkbia dna). chromatin immunoprecipitation assay, PMID 20685965
- Complex of 3 interactors (transcriptional regulation). chromatin immunoprecipitation assay, keratinocyte, PMID 17846422
- Complex of 3 interactors (transcriptional regulation; Aqp1 dna). chromatin immunoprecipitation assay, duct epithelial cell, collecting duct cell line, PMID 20639513
- Complex of 3 interactors (transcriptional regulation; Tert dna). chromatin immunoprecipitation assay, fibroblast, embryonic fibroblast cell line, PMID 20937271
- Complex of 3 interactors (transcriptional regulation; Tnf dna). chromatin immunoprecipitation assay, PMID 20685965
- Nfat5 interacts with Il6 (physical association; Il6 dna). chromatin immunoprecipitation assay, macrophage, ascites, PMID 25044064
- Prdm1 physically interacts with Nfat5 (physical interaction; Nfat5 dna). chromatin immunoprecipitation assays, keratinocyte, keratinocyte, PMID 17846422